Caption: Schematic diagram of the related metabolic pathway. The pink and light blue boxes indicate metabolites significantly higher and lower in the HFD group than in the control group, respectively. The boxes bordered in red and blue represent metabolites significantly higher and lower in the HFD+TFP group than in the HFD group, respectively.
Paper: GC-MS-Based Serum Metabolomic Investigations on the Ameliorative Effects of Polysaccharide from Turpiniae folium in Hyperlipidemia Rats. Xiao-lian Yang, et al. Oxid Med Cell Longev. 2021;2021:9180635. PMC8321759, F8
Pathway figure: GC-MS-Based Serum Metabolomic Investigations on the Ameliorative Effects of Polysaccharide from Turpiniae folium in Hyperlipidemia Rats
